Organism: Caldicellulosiruptor bescii (strain ATCC BAA-1888 / DSM 6725 / KCTC 15123 / Z-1320) (Anaerocellum thermophilum)

Sub-pathway: pyruvate from D-glyceraldehyde 3-phosphate
Step 4 of 5: Enolase, gene eno (Athe_1403), UniProt B9MS47, EC 4.2.1.11
  (2R)-2-phosphoglycerate = phosphoenolpyruvate + H2O [RHEA:10164]
  Cofactors: Mg(2+)
  Location: Cytoplasm. Secreted. Cell surface
  Function: Catalyzes the reversible conversion of 2-phosphoglycerate (2-PG) into phosphoenolpyruvate (PEP). It is essential for the degradation of carbohydrates via glycolysis.
  Evidence for the pathway: by sequence model

Pathway: glycolysis (carbohydrate degradation) in Caldicellulosiruptor bescii (strain ATCC BAA-1888 / DSM 6725 / KCTC 15123 / Z-1320) (Anaerocellum thermophilum).
